Kinetic measurements of one enzymatic reaction (part 3 of 3)
Homo sapiens: protein-tyrosine-phosphatase (EC 3.1.3.48), DUSP15 (Q9H1R2). Source: The minimal essential core of a cysteine-based protein-tyrosine phosphatase revealed by a novel 16-kDa VH1-like phosphatase, VHZ (PMID 15201283).
  - 4-Nitrophenyl phosphate + H2O => p-Nitrophenol + Phosphate; rate law Michaelis-Menten; recombinant; pH 6, 30 °C; concentration(unknown compound) 0.2 mg/ml, Km(4-Nitrophenyl phosphate) 0.000199 ± 1.4e-05 M, kcat 0.136 ± 0.002 s^-1, concentration(4-Nitrophenyl phosphate) 4e-05 to 0.002 M
Homo sapiens: protein-tyrosine-phosphatase (EC 3.1.3.48), DUSP22 (Q9NRW4). Source: The minimal essential core of a cysteine-based protein-tyrosine phosphatase revealed by a novel 16-kDa VH1-like phosphatase, VHZ (PMID 15201283).
  - 4-Nitrophenyl phosphate + H2O => p-Nitrophenol + Phosphate; rate law Michaelis-Menten; recombinant; pH 6, 30 °C; kcat 0.4 ± 0.006 s^-1, Km(4-Nitrophenyl phosphate) 0.000412 ± 2.3e-05 M, concentration(4-Nitrophenyl phosphate) 8e-05 to 0.004 M, concentration(unknown compound) 0.2 mg/ml
Homo sapiens: lipid-phosphate phosphatase (EC 3.1.3.76), EPHX2 (P34913). Source: The N-terminal domain of mammalian soluble epoxide hydrolase is a phosphatase (PMID 12574508).
  - 4-Nitrophenyl phosphate + H2O => p-Nitrophenol + Phosphate; tissue liver; cofactor Mg2+; recombinant; pH 7.8, 37 °C; kcat 0.013 s^-1, Km(4-Nitrophenyl phosphate) 0.0023 M, concentration(Mg2+) 0.01 M, Vmax 5.167e-07 mol s^-1 g^-1, kcat/Km(4-Nitrophenyl phosphate) 5.7 M^-1 s^-1, concentration(unknown compound) 0.002 to 0.08 mg/ml
  - H2O + 4-Nitrophenyl phosphate => p-Nitrophenol + Phosphate; tissue liver; cofactor Mg2+; recombinant; pH 7.8, 37 °C; concentration(Mg2+) 0.01 M, kcat/Km(4-Nitrophenyl phosphate) 5.5 M^-1 s^-1, kcat 0.0061 s^-1, Vmax 9.667e-08 mol s^-1 g^-1, Km(4-Nitrophenyl phosphate) 0.0011 M, concentration(unknown compound) 0.002 to 0.08 mg/ml
Homo sapiens: lipid-phosphate phosphatase (EC 3.1.3.76), EPHX2 (P34913). Source: The soluble epoxide hydrolase encoded by EPXH2 is a bifunctional enzyme with novel lipid phosphate phosphatase activity (PMID 12574510).
  - H2O + 4-Nitrophenyl phosphate => p-Nitrophenol + Phosphate; cofactor Mg2+; rate law Hill Cooperativity; recombinant; pH 7.4, 30 °C; S_half(4-Nitrophenyl phosphate) 0.0016 ± 0.00014 M, concentration(4-Nitrophenyl phosphate) 0.00025 to 0.01 M, kcat/Km(4-Nitrophenyl phosphate) 43.4 ± 0.47 M^-1 s^-1, kcat 0.06 ± 0.003 s^-1, Hill coefficient(4-Nitrophenyl phosphate) 1, Vmax 9.6e-07 ± 4.167e-08 mol s^-1 g^-1
Homo sapiens: lipid-phosphate phosphatase (EC 3.1.3.76), EPHX2 (P34913). Source: Polymorphisms in human soluble epoxide hydrolase: effects on enzyme activity, enzyme stability, and quaternary structure (PMID 15196990).
  - H2O + 4-Nitrophenyl phosphate => Phosphate + p-Nitrophenol; cofactor Mg2+; recombinant; pH 7.4, 37 °C; Km(4-Nitrophenyl phosphate) 0.0011 ± 0.0001 M, concentration(Mg2+) 0.002 M, kcat/Km(4-Nitrophenyl phosphate) 62 ± 1 M^-1 s^-1, Vmax 1.083e-06 ± 1e-07 mol s^-1 g^-1
  - 4-Nitrophenyl phosphate + H2O => Phosphate + p-Nitrophenol; cofactor Mg2+
  - 4-Nitrophenyl phosphate + H2O => p-Nitrophenol + Phosphate; cofactor Mg2+
  - H2O + 4-Nitrophenyl phosphate => p-Nitrophenol + Phosphate; cofactor Mg2+
Homo sapiens: acylphosphatase (EC 3.6.1.7), ACYP1 (P07311). Source: A nucleophilic catalysis step is involved in the hydrolysis of aryl phosphate monoesters by human CT acylphosphatase (PMID 12409302).
  - 4-Nitrophenyl phosphate + H2O => p-Nitrophenol + Phosphate
  - 4-Nitrophenyl phosphate + H2O => p-Nitrophenol + Phosphate; rate law Michaelis-Menten; Km(4-Nitrophenyl phosphate) 0.0011 ± 4e-05 M
Ipomoea batatas: acid phosphatase (EC 3.1.3.2), PAP1 (Q9SE00). Source: Binuclear metal centers in plant purple acid phosphatases: Fe-Mn in sweet potato and Fe-Zn in soybean (PMID 10510276).
  - H2O + 4-Nitrophenyl phosphate => Phosphate + p-Nitrophenol; tissue tuber; cofactor Mn2+, Fe3+; 25 °C; Km(4-Nitrophenyl phosphate) 9.5e-05 ± 1.5e-05 M, kcat 2160 ± 15 s^-1, kcat/Km(4-Nitrophenyl phosphate) 1.4e+07 M^-1 s^-1
Lactococcus lactis subsp. lactis: sugar-phosphatase (EC 3.1.3.23). Source: Purification and characterization of a small membrane-associated sugar phosphate phosphatase that is allosterically activated by HPr(Ser(P)) of the phosphotransferase system in Lactococcus lactis (PMID 7622485).
  - 4-Nitrophenyl phosphate + H2O => p-Nitrophenol + Phosphate
  - 4-Nitrophenyl phosphate + H2O => Phosphate + p-Nitrophenol; activated by HPr S46A
  - 4-Nitrophenyl phosphate + H2O => Phosphate + p-Nitrophenol; activated by HPr S46D
Lactococcus lactis subsp. lactis: beta-phosphoglucomutase (EC 5.4.2.6).
  - H2O + 4-Nitrophenyl phosphate => Phosphate + p-Nitrophenol; rate law Michaelis-Menten; recombinant; pH 7, 25 °C; kcat 0.0178 ± 0.0001 s^-1, Km(4-Nitrophenyl phosphate) 0.0143 ± 0.0003 M, concentration(unknown compound) 2e-06 M
Lupinus luteus: acid phosphatase (EC 3.1.3.2). Source: Purification and characterization of acid phosphatase from yellow lupin (Lupinus luteus) seeds (PMID 9300805).
  - H2O + 4-Nitrophenyl phosphate => Phosphate + p-Nitrophenol; tissue seed; rate law Michaelis-Menten; recombinant; pH 5.4, 30 °C; Vmax/Km(4-Nitrophenyl phosphate) 134.9 katal M^-1 g^-1, Vmax 0.02963 ± 0.0005667 katal g^-1, Km(4-Nitrophenyl phosphate) 0.00028 ± 2e-05 M
  - 4-Nitrophenyl phosphate + H2O => Phosphate + p-Nitrophenol; tissue seed; inhibited by Phosphate; rate law Competitive inhibition; recombinant; pH 5.4, 30 °C; Km(4-Nitrophenyl phosphate) 0.00028 ± 2e-05 M, Vmax 0.02963 ± 0.0005667 katal g^-1, Ki(Phosphate) 0.00028 M
Methanocaldococcus jannaschii: enzyme, patS (Q58378). Source: The Methanocaldococcus jannaschii protein Mj0968 is not a P-type ATPase (PMID 12753900).
  - H2O + 4-Nitrophenyl phosphate => p-Nitrophenol + Phosphate; rate law Michaelis-Menten; recombinant; pH 7.8, 85 °C; Vmax 0.00018 mol s^-1 g^-1, concentration(4-Nitrophenyl phosphate) 0 to 0.05 M, Km(4-Nitrophenyl phosphate) 0.0029 M
  - H2O + 4-Nitrophenyl phosphate => Phosphate + p-Nitrophenol
Mus musculus: Phosphoric monoester hydrolases (EC 3.1.3).
  - 4-Nitrophenyl phosphate + H2O => Phosphate + p-Nitrophenol; rate law Michaelis-Menten; recombinant; pH 5.5, 37 °C; Km(Mg2+) 0.0011 M, concentration(4-Nitrophenyl phosphate) 0.005 M, Vmax 5.5 s^-1
  - H2O + 4-Nitrophenyl phosphate => Phosphate + p-Nitrophenol; rate law Michaelis-Menten; recombinant; pH 5.5, 37 °C; concentration(4-Nitrophenyl phosphate) 0.005 M, Km(Mn2+) 0.0002 M, Vmax 1.2 s^-1
  - 4-Nitrophenyl phosphate + H2O => Phosphate + p-Nitrophenol; rate law Michaelis-Menten; recombinant; pH 5.5, 37 °C; Km(Zn2+) 0.0001 M, concentration(4-Nitrophenyl phosphate) 0.005 M, Vmax 1.1 s^-1
Mus musculus: Phosphoric monoester hydrolases (EC 3.1.3), Mdp1 (Q9D967). Source: MDP-1: A novel eukaryotic magnesium-dependent phosphatase (PMID 10889041).
  - H2O + 4-Nitrophenyl phosphate => p-Nitrophenol + Phosphate; cofactor Mg2+; rate law Michaelis-Menten; recombinant; pH 5.5, 37 °C; concentration(Mg2+) 0.008 M, Km(4-Nitrophenyl phosphate) 0.0017 M, Vmax 4.8 s^-1
  - 4-Nitrophenyl phosphate + H2O => Phosphate + p-Nitrophenol; activated by Co2+; rate law Michaelis-Menten; recombinant; pH 5.5, 37 °C; concentration(4-Nitrophenyl phosphate) 0.005 M, Km(Co2+) 0.0001 M, Vmax 2.9 s^-1
  - H2O + 4-Nitrophenyl phosphate => p-Nitrophenol + Phosphate; cofactor Ni2+; rate law Michaelis-Menten; recombinant; pH 5.5, 37 °C; Km(Ni2+) 0.0001 M, concentration(4-Nitrophenyl phosphate) 0.005 M, Vmax 1.2 s^-1
  - H2O + 4-Nitrophenyl phosphate => p-Nitrophenol + Phosphate; cofactor Ca2+; rate law Michaelis-Menten; recombinant; pH 5.5, 37 °C; Vmax 0.7 s^-1, Km(Ca2+) 0.003 M, concentration(4-Nitrophenyl phosphate) 0.005 M
  - 4-Nitrophenyl phosphate + H2O => Phosphate + p-Nitrophenol; inhibited by Ca2+; cofactor Mg2+; concentration(4-Nitrophenyl phosphate) 0.005 M, IC50(Ca2+) 0.0032 M, concentration(Mg2+) 0.008 M
  - 4-Nitrophenyl phosphate + H2O => Phosphate + p-Nitrophenol; cofactor Mg2+; IC50(Phosphate) 0.01 M, concentration(4-Nitrophenyl phosphate) 0.005 M, concentration(Mg2+) 0.008 M
  - 4-Nitrophenyl phosphate + H2O => p-Nitrophenol + Phosphate; inhibited by AMP; cofactor Mg2+; concentration(4-Nitrophenyl phosphate) 0.005 M, IC50(5'-AMP) 0.05 M, concentration(Mg2+) 0.008 M
Mus musculus: protein-tyrosine-phosphatase (EC 3.1.3.48), Eya3 (P97480). Source: Branchio-oto-renal syndrome associated mutations in Eyes Absent 1 result in loss of phosphatase activity (PMID 16797546).
  - 4-Nitrophenyl phosphate + H2O => p-Nitrophenol + Phosphate; kcat 1226 ± 36 s^-1, Km(4-Nitrophenyl phosphate) 0.0061 ± 0.00045 M
  - H2O + 4-Nitrophenyl phosphate => p-Nitrophenol + Phosphate; Km(4-Nitrophenyl phosphate) 0.0028 ± 0.0004 M, kcat 1137 ± 53 s^-1
Mus musculus: protein-tyrosine-phosphatase (EC 3.1.3.48), Eya1 (P97767). Source: Branchio-oto-renal syndrome associated mutations in Eyes Absent 1 result in loss of phosphatase activity (PMID 16797546).
  - H2O + 4-Nitrophenyl phosphate => p-Nitrophenol + Phosphate; rate law Michaelis-Menten; pH 6; kcat 56 s^-1, Km(4-Nitrophenyl phosphate) 0.0018 M, concentration(4-Nitrophenyl phosphate) 0 to 0.03 M
Musa acuminata: acid phosphatase (EC 3.1.3.2). Source: Purification and characterization of banana fruit acid phosphatase (PMID 11800388).
  - 4-Nitrophenyl phosphate + H2O => Phosphate + p-Nitrophenol; tissue fruit; rate law Michaelis-Menten; pH 5.8, 45 °C; Km(4-Nitrophenyl phosphate) 0.00181 M, specific enz. activity 8.333e-08 to 3.333e-07 katal l^-1, Vmax/Km(4-Nitrophenyl phosphate) 7.4 katal M^-1 g^-1, Vmax 0.01338 katal g^-1
Oryza sativa: 4-nitrophenylphosphatase (EC 3.1.3.41), ACR2.2 (Q10SX6). Source: A CDC25 homologue from rice functions as an arsenate reductase (PMID 17388894).
  - H2O + 4-Nitrophenyl phosphate => Phosphate + p-Nitrophenol; rate law Michaelis-Menten; recombinant; 37 °C; Vmax 9.667e-07 mol s^-1 g^-1, kcat/Km(4-Nitrophenyl phosphate) 10.4 M^-1 s^-1, concentration(4-Nitrophenyl phosphate) 0 to 0.02 M, Km(4-Nitrophenyl phosphate) 0.015 M, kcat 0.16 s^-1, concentration(unknown compound) 1.5e-05 M
Oryza sativa: 4-nitrophenylphosphatase (EC 3.1.3.41), ACR2.1 (Q336V5). Source: A CDC25 homologue from rice functions as an arsenate reductase (PMID 17388894).
  - 4-Nitrophenyl phosphate + H2O => p-Nitrophenol + Phosphate; rate law Michaelis-Menten; recombinant; 37 °C; concentration(4-Nitrophenyl phosphate) 0 to 0.02 M, kcat 0.5 s^-1, Km(4-Nitrophenyl phosphate) 0.0154 M, kcat/Km(4-Nitrophenyl phosphate) 32.4 M^-1 s^-1, concentration(unknown compound) 1.5e-05 M, Vmax 3e-06 mol s^-1 g^-1
Phaseolus vulgaris: acid phosphatase (EC 3.1.3.2), P80366. Source: Binuclear metal centers in plant purple acid phosphatases: Fe-Mn in sweet potato and Fe-Zn in soybean (PMID 10510276).
  - 4-Nitrophenyl phosphate + H2O => p-Nitrophenol + Phosphate; cofactor Zn2+, Fe3+; 30 °C; kcat 470 ± 40 s^-1, Km(4-Nitrophenyl phosphate) 0.0357 ± 0.005 M, kcat/Km(4-Nitrophenyl phosphate) 1.3e+04 M^-1 s^-1
  - 4-Nitrophenyl phosphate + H2O => Phosphate + p-Nitrophenol; cofactor Fe3+, Zn2+; 25 °C; Km(4-Nitrophenyl phosphate) 0.00048 ± 1e-05 M, kcat/Km(4-Nitrophenyl phosphate) 1.6e+05 M^-1 s^-1, kcat 77 ± 0.7 s^-1
Rattus norvegicus: phosphoprotein phosphatase (EC 3.1.3.16).
  - H2O + 4-Nitrophenyl phosphate => Phosphate + p-Nitrophenol; rate law Michaelis-Menten; recombinant; pH 7.4, 30 °C; concentration(Arachidonyl-CoA) 5e-06 M, Km(4-Nitrophenyl phosphate) 0.064 M, concentration(unknown compound) 0.0001 mg/ml
Rattus norvegicus: N-acylneuraminate-9-phosphatase (EC 3.1.3.29), Nanp (Q5M969). Source: Subcellular localization and tissue distribution of sialic acid-forming enzymes.  N-acetylneuraminate-9-phosphate synthase and N-acetylneuraminate 9-phosphatase (PMID 6093772).
  - 4-Nitrophenyl phosphate + H2O => p-Nitrophenol + Phosphate; tissue liver; pH 7.2, 37 °C; concentration(4-Nitrophenyl phosphate) 0 to 0.005 M, Km(4-Nitrophenyl phosphate) 0.0011 M
Rattus norvegicus: nucleotidase (EC 3.1.3.31). Source: A new nucleotidase of rat liver with activity toward 3'-and 5'-nucleotides (PMID 4326159).
  - H2O + 4-Nitrophenyl phosphate => Phosphate + p-Nitrophenol; tissue liver; activated by Mg2+; rate law Michaelis-Menten; pH 5.8, 37 °C; Vmax 6.3e-05 mol s^-1 g^-1, Km(4-Nitrophenyl phosphate) 0.0021 M, concentration(unknown compound) 0.0004 mg/ml, concentration(Mg2+) 0.05 M, concentration(4-Nitrophenyl phosphate) 0 to 0.01 M
Rattus norvegicus: 4-nitrophenylphosphatase (EC 3.1.3.41). Source: The catalytically active domain in the A subunit of calcineurin (PMID 14669985).
  - 4-Nitrophenyl phosphate + H2O => Phosphate + p-Nitrophenol; kcat 9.57 s^-1, Km(4-Nitrophenyl phosphate) 0.016 M, Vmax 0.0002333 mol s^-1 g^-1, kcat/Km(4-Nitrophenyl phosphate) 627 M^-1 s^-1, concentration(4-Nitrophenyl phosphate) 0.005 to 0.04 M
Rattus norvegicus: [pyruvate dehydrogenase (acetyl-transferring)]-phosphatase (EC 3.1.3.43), Pdp1 (O88483). Source: Probing a putative active site of the catalytic subunit of pyruvate dehydrogenase phosphatase 1 (PDP1c) by site-directed mutagenesis (PMID 15210124).
  - 4-Nitrophenyl phosphate + H2O => p-Nitrophenol + Phosphate; Vmax 9.733e-07 mol s^-1 g^-1, Km(4-Nitrophenyl phosphate) 0.0489 M, concentration(Enzyme) 2.5e-05 M
  - 4-Nitrophenyl phosphate + H2O => p-Nitrophenol + Phosphate; concentration(Enzyme) 2.5e-05 M, Vmax 1.7e-07 ± 5.667e-09 mol s^-1 g^-1, Km(4-Nitrophenyl phosphate) 0.0551 M
  - H2O + 4-Nitrophenyl phosphate => p-Nitrophenol + Phosphate; rate law Michaelis-Menten; recombinant; pH 8, 30 °C; Km(4-Nitrophenyl phosphate) 0.0293 M, concentration(unknown compound) 2.5e-05 M, Vmax 1.833e-07 ± 1.667e-09 mol s^-1 g^-1
Rattus norvegicus: protein-tyrosine-phosphatase (EC 3.1.3.48). Source: Phosphotyrosine phosphatase: a novel phosphatase specific for phosphotyrosine, 2'-AMP and p-nitrophenylphosphate in rat brain (PMID 2440857).
  - H2O + 4-Nitrophenyl phosphate => p-Nitrophenol + Phosphate; tissue brain; cofactor Mn2+; rate law Michaelis-Menten; pH 8.6, 37 °C; concentration(4-Nitrophenyl phosphate) 0 to 0.001 M, concentration(Mn2+) 0.0005 M, Km(4-Nitrophenyl phosphate) 0.00017 M
  - H2O + 4-Nitrophenyl phosphate => p-Nitrophenol + Phosphate; tissue brain; cofactor Mn2+; rate law Michaelis-Menten; pH 7.4, 37 °C; concentration(4-Nitrophenyl phosphate) 0 to 0.001 M, Km(4-Nitrophenyl phosphate) 0.0002 M, concentration(Mn2+) 0.0005 M
Rattus norvegicus: lipid-phosphate phosphatase (EC 3.1.3.76).
  - 4-Nitrophenyl phosphate + H2O => Phosphate + p-Nitrophenol; recombinant; pH 7.8, 37 °C; concentration(unknown compound) 0.002 to 0.08 mg/ml, kcat/Km(4-Nitrophenyl phosphate) 4400 M^-1 s^-1, concentration(Mg2+) 0.01 M, Vmax 2.417e-05 mol s^-1 g^-1, concentration(4-Nitrophenyl phosphate) 0 to 0.002 M, kcat 1.61 s^-1, Km(4-Nitrophenyl phosphate) 0.00037 M
Rattus norvegicus: lipid-phosphate phosphatase (EC 3.1.3.76), Ephx2 (P80299). Source: The N-terminal domain of mammalian soluble epoxide hydrolase is a phosphatase (PMID 12574508).
  - H2O + 4-Nitrophenyl phosphate => p-Nitrophenol + Phosphate; tissue liver; cofactor Mg2+; rate law Michaelis-Menten; pH 7.8, 37 °C; Km(4-Nitrophenyl phosphate) 0.00024 M, kcat 0.84 s^-1, concentration(4-Nitrophenyl phosphate) 5e-05 to 0.003 M, kcat/Km(4-Nitrophenyl phosphate) 3500 M^-1 s^-1, concentration(unknown compound) 0.002 to 0.08 mg/ml, Vmax 1.35e-05 mol s^-1 g^-1, concentration(Mg2+) 0.01 M
Saccharomyces cerevisiae: phosphoprotein phosphatase (EC 3.1.3.16), PTC7 (P38797). Source: Ptc7p Dephosphorylates Select Mitochondrial Proteins to Enhance Metabolic Function (PMID 28076776).
  - 4-Nitrophenyl phosphate + H2O => Phosphate + p-Nitrophenol; rate law Michaelis-Menten; recombinant; pH 8; Vmax 0.4443 ± 0.009997 M s^-1 g^-1, concentration(4-Nitrophenyl phosphate) 0 to 0.1 M, Km(4-Nitrophenyl phosphate) 0.000855 ± 9.88e-05 M
Saccharomyces cerevisiae: protein-tyrosine-phosphatase (EC 3.1.3.48), CDC14 (Q00684). Source: Kinetic and Mechanistic Studies of a Cell Cycle Protein Phosphatase Cdc14 (PMID 15128740).
  - H2O + 4-Nitrophenyl phosphate => p-Nitrophenol + Phosphate; rate law Michaelis-Menten; recombinant; pH 7, 30 °C; kcat 4.5 ± 0.2 s^-1, kcat/Km(4-Nitrophenyl phosphate) 424 ± 7 M^-1 s^-1, Km(4-Nitrophenyl phosphate) 0.0106 ± 0.0009 M, pKa 7.14
  - H2O + 4-Nitrophenyl phosphate => p-Nitrophenol + Phosphate
  - H2O + 4-Nitrophenyl phosphate => Phosphate + p-Nitrophenol
  - 4-Nitrophenyl phosphate + H2O => p-Nitrophenol + Phosphate
  - 4-Nitrophenyl phosphate + H2O => Phosphate + p-Nitrophenol
Saccharomyces cerevisiae: 5'-deoxynucleotidase (EC 3.1.3.89), YGK1 (P53144). Source: Structural and biochemical characterization of the yeast HD domain containing protein YGK1 reveals a metal-dependent nucleoside 5'-monophosphatase (PMID 29752939).
  - H2O + 4-Nitrophenyl phosphate => p-Nitrophenol + Phosphate; cofactor Co2+; recombinant; 30 °C; concentration(4-Nitrophenyl phosphate) 1e-05 to 0.005 M, Km(4-Nitrophenyl phosphate) 0.00544 ± 0.00013 M, Vmax 4.35e-05 ± 2.333e-07 mol s^-1 g^-1, kcat 3.48 ± 0.014 s^-1, concentration(unknown compound) 1e-07 M, concentration(Co2+) 0.0001 M, kcat/Km(4-Nitrophenyl phosphate) 640 M^-1 s^-1
Salmonella typhimurium: acid phosphatase (EC 3.1.3.2), aphA (Q540U1). Source: Structural and mutational analyses reveal the functional role of active-site Lys-154 and Asp-173 of Salmonella typhimurium AphA protein (PMID 17570338).
  - H2O + 4-Nitrophenyl phosphate => Phosphate + p-Nitrophenol; cofactor Mg2+; rate law Michaelis-Menten; recombinant; pH 5.6, 37 °C; Km(4-Nitrophenyl phosphate) 0.00015 ± 2e-05 M, concentration(Mg2+) 0.001 M, kcat 62 ± 7 s^-1, kcat/Km(4-Nitrophenyl phosphate) 4.13e+05 M^-1 s^-1
  - H2O + 4-Nitrophenyl phosphate => p-Nitrophenol + Phosphate; cofactor Mg2+; kcat 1.5 ± 0.2 s^-1, concentration(Mg2+) 0.001 M, kcat/Km(4-Nitrophenyl phosphate) 1800 M^-1 s^-1, Km(4-Nitrophenyl phosphate) 0.00085 ± 8e-05 M
  - 4-Nitrophenyl phosphate + H2O => Phosphate + p-Nitrophenol; cofactor Mg2+; concentration(Mg2+) 0.001 M, Km(4-Nitrophenyl phosphate) 0.00028 ± 5e-05 M, kcat/Km(4-Nitrophenyl phosphate) 1.2e+04 M^-1 s^-1, kcat 3.3 ± 0.4 s^-1
  - H2O + 4-Nitrophenyl phosphate => p-Nitrophenol + Phosphate; cofactor Mg2+; kcat/Km(4-Nitrophenyl phosphate) 4400 M^-1 s^-1, kcat 12 ± 2 s^-1, concentration(Mg2+) 0.001 M, Km(4-Nitrophenyl phosphate) 0.0027 ± 0.0004 M
  - 4-Nitrophenyl phosphate + H2O => p-Nitrophenol + Phosphate; cofactor Mg2+; kcat 9.8 ± 1.5 s^-1, kcat/Km(4-Nitrophenyl phosphate) 1.2e+04 M^-1 s^-1, concentration(Mg2+) 0.01 M, Km(4-Nitrophenyl phosphate) 0.00079 ± 0.0001 M
  - 4-Nitrophenyl phosphate + H2O => p-Nitrophenol + Phosphate; cofactor Mg2+; concentration(Mg2+) 0 to 0.001 M, Kd(Mg2+) 7e-08 M, concentration(4-Nitrophenyl phosphate) 0.01 M
  - H2O + 4-Nitrophenyl phosphate => p-Nitrophenol + Phosphate; cofactor Mg2+; Kd(Mg2+) 0.0009 ± 8e-05 M, concentration(Mg2+) 0 to 0.01 M, concentration(4-Nitrophenyl phosphate) 0.01 M
Schizosaccharomyces pombe: phosphoinositide 5-phosphatase (EC 3.1.3.36), syj1 (O43001). Source: Comparative mechanistic and substrate specificity study of inositol polyphosphate 5-phosphatase Schizosaccharomyces pombe Synaptojanin and SHIP2 (PMID 15316017).
  - 4-Nitrophenyl phosphate + H2O => p-Nitrophenol + Phosphate; cofactor Mg2+; recombinant; pH 7, 30 °C; Km(4-Nitrophenyl phosphate) 0.00586 ± 0.0005 M, concentration(Mg2+) 0.001 M, kcat 0.00404 ± 0.00013 s^-1
Solanum lycopersicum: acid phosphatase (EC 3.1.3.2), P83379. Source: Purification and characterization of two secreted purple acid phosphatase isozymes from phosphate-starved tomato (Lycopersicon esculentum) cell cultures (PMID 12473124).
  - 4-Nitrophenyl phosphate + H2O => p-Nitrophenol + Phosphate; rate law Michaelis-Menten; pH 5.3, 40 °C; concentration(4-Nitrophenyl phosphate) 0 to 0.005 M, specific enz. activity 4.167e-07 to 4.167e-06 katal l^-1, Vmax/Km(4-Nitrophenyl phosphate) 4.75 katal M^-1 g^-1, Km(4-Nitrophenyl phosphate) 0.0033 M, Vmax 0.01567 katal g^-1
Solanum lycopersicum: acid phosphatase (EC 3.1.3.2), P83380. Source: Purification and characterization of two secreted purple acid phosphatase isozymes from phosphate-starved tomato (Lycopersicon esculentum) cell cultures (PMID 12473124).
  - 4-Nitrophenyl phosphate + H2O => p-Nitrophenol + Phosphate; rate law Michaelis-Menten; pH 5.3, 40 °C; concentration(4-Nitrophenyl phosphate) 0 to 0.005 M, Km(4-Nitrophenyl phosphate) 0.0045 M, specific enz. activity 4.167e-07 to 4.167e-06 katal l^-1, Vmax 0.0041 katal g^-1, Vmax/Km(4-Nitrophenyl phosphate) 0.9167 katal M^-1 g^-1
Staphylococcus aureus: protein-tyrosine-phosphatase (EC 3.1.3.48), arsC (P0A006). Source: Arsenate reductase from S. aureus plasmid pI258 is a phosphatase drafted for redox duty (PMID 11573087).
  - 4-Nitrophenyl phosphate + H2O => p-Nitrophenol + Phosphate; rate law Michaelis-Menten; recombinant; pH 6.7, 37 °C; Km(4-Nitrophenyl phosphate) 0.146 M, kcat/Km(4-Nitrophenyl phosphate) 0.0605 M^-1 s^-1, concentration(unknown compound) 1e-05 M, kcat 0.008833 s^-1
  - H2O + 4-Nitrophenyl phosphate => p-Nitrophenol + Phosphate
  - 4-Nitrophenyl phosphate + H2O => p-Nitrophenol + Phosphate; inhibited by Arsenate
Streptococcus pyogenes: phosphoprotein phosphatase (EC 3.1.3.16), pppL (Q99YM9). Source: Identification and biochemical characterization of a eukaryotic-type serine/threonine kinase and its cognate phosphatase in Streptococcus pyogenes: their biological functions and substrate identification (PMID 16487973).
  - 4-Nitrophenyl phosphate + H2O => p-Nitrophenol + Phosphate; rate law Michaelis-Menten; recombinant; pH 8; concentration(4-Nitrophenyl phosphate) 0.00016 to 0.005 M, concentration(unknown compound) 0.1 mg/ml, Vmax 7.95e-05 ± 3e-06 mol s^-1 g^-1, Km(4-Nitrophenyl phosphate) 0.000345 ± 5.7e-06 M
Streptomyces chromofuscus: phospholipase D (EC 3.1.4.4), pld (Q8KRU5). Source: Mutagenesis of putative catalytic and regulatory residues of Streptomyces chromofuscus phospholipase D differentially modifies phosphatase and phosphodiesterase activities (PMID 14557260).
  - H2O + 4-Nitrophenyl phosphate => p-Nitrophenol + Phosphate; recombinant; pH 8; Km(4-Nitrophenyl phosphate) 0.0025 M, kcat/Km(4-Nitrophenyl phosphate) 280 M^-1 s^-1, kcat 0.7 s^-1
  - H2O + 4-Nitrophenyl phosphate => Phosphate + p-Nitrophenol
  - 4-Nitrophenyl phosphate + H2O => Phosphate + p-Nitrophenol
  - H2O + 4-Nitrophenyl phosphate => p-Nitrophenol + Phosphate
Thermoplasma acidophilum: phosphoglycolate phosphatase (EC 3.1.3.18), Ta0175 (Q9HLQ2). Source: Structure- and function-based characterization of a new phosphoglycolate phosphatase from Thermoplasma acidophilum (PMID 14555659).
  - 4-Nitrophenyl phosphate + H2O => Phosphate + p-Nitrophenol; cofactor Mg2+; rate law Michaelis-Menten; recombinant; 70 °C; kcat/Km(4-Nitrophenyl phosphate) 190 M^-1 s^-1, concentration(Mg2+) 0.005 M, concentration(4-Nitrophenyl phosphate) 0 to 0.02 M, concentration(unknown compound) 0.0001875 to 0.00125 mg/ml, kcat 0.58 ± 0.04 s^-1, Km(4-Nitrophenyl phosphate) 0.0031 ± 0.0005 M
Vaccinia virus: protein-tyrosine-phosphatase (EC 3.1.3.48), OPG106 (P07239). Source: Vaccinia virus blocks Stat1-dependent and Stat1-independent gene expression induced by type I and type II interferons (PMID 18593332).
  - H2O + 4-Nitrophenyl phosphate => p-Nitrophenol + Phosphate; rate law Michaelis-Menten; recombinant; pH 7, 22 °C; concentration(4-Nitrophenyl phosphate) 1e-05 to 0.005 M, Km(4-Nitrophenyl phosphate) 0.000558 M, Vmax 3.75e-05 mol s^-1 g^-1, concentration(unknown compound) 0.001 mg/ml
Variola virus: protein-tyrosine-phosphatase (EC 3.1.3.48), H1L (P0DOQ6). Source: Vaccinia virus blocks Stat1-dependent and Stat1-independent gene expression induced by type I and type II interferons (PMID 18593332).
  - H2O + 4-Nitrophenyl phosphate => p-Nitrophenol + Phosphate; rate law Michaelis-Menten; recombinant; pH 7, 22 °C; concentration(4-Nitrophenyl phosphate) 1e-05 to 0.005 M, Km(4-Nitrophenyl phosphate) 0.000365 M, concentration(unknown compound) 0.001 mg/ml, Vmax 9.75e-05 mol s^-1 g^-1
Yersinia enterocolitica: protein-tyrosine-phosphatase (EC 3.1.3.48).
  - 4-Nitrophenyl phosphate + H2O => Phosphate + p-Nitrophenol; rate law Michaelis-Menten; recombinant; pH 8, 30 °C; Km(4-Nitrophenyl phosphate) 0.00179 ± 0.00034 M, kcat/Km(4-Nitrophenyl phosphate) 2100 ± 400 M^-1 s^-1, kcat 3.84 ± 0.22 s^-1, concentration(4-Nitrophenyl phosphate) 0 to 0.00895 M
Yersinia enterocolitica: protein-tyrosine-phosphatase (EC 3.1.3.48), yopH (P15273). Source: The Cys(X)5Arg catalytic motif in phosphoester hydrolysis (PMID 7803389).
  - 4-Nitrophenyl phosphate + H2O => Phosphate + p-Nitrophenol; rate law Michaelis-Menten; recombinant; pH 6, 30 °C; Km(4-Nitrophenyl phosphate) 0.0026 ± 0.00012 M, kcat 345 ± 5.5 s^-1, kcat/Km(4-Nitrophenyl phosphate) 1.33e+05 M^-1 s^-1
  - 4-Nitrophenyl phosphate + H2O => Phosphate + p-Nitrophenol
  - H2O + 4-Nitrophenyl phosphate => p-Nitrophenol + Phosphate
  - H2O + 4-Nitrophenyl phosphate => Phosphate + p-Nitrophenol
  - 4-Nitrophenyl phosphate + H2O => p-Nitrophenol + Phosphate
  - 4-Nitrophenyl phosphate + H2O => p-Nitrophenol + Phosphate; inhibited by Arsenate; rate law Inhibition; recombinant; pH 7, 30 °C; Ki(Arsenate) 0.000882 ± 5e-05 M
  - 4-Nitrophenyl phosphate + H2O => p-Nitrophenol + Phosphate; inhibited by Arsenate
  - H2O + 4-Nitrophenyl phosphate => Phosphate + p-Nitrophenol; inhibited by Arsenate
  - 4-Nitrophenyl phosphate + H2O => Phosphate + p-Nitrophenol; inhibited by Arsenate
  - H2O + 4-Nitrophenyl phosphate => p-Nitrophenol + Phosphate; inhibited by Arsenate
Yersinia enterocolitica: protein-tyrosine-phosphatase (EC 3.1.3.48), yopH (P15273). Source: Altering the nucleophile specificity of a Protein-Tyrosine phosphatase-catalyzed reaction (PMID 9488671).
  - 4-Nitrophenyl phosphate + H2O => Phosphate + p-Nitrophenol; inhibited by Arsenate; rate law Competitive inhibition; recombinant; pH 5, 30 °C; Ki(Arsenate) 0.00032 ± 5e-05 M
  - H2O + 4-Nitrophenyl phosphate => p-Nitrophenol + Phosphate
  - 4-Nitrophenyl phosphate + H2O => Phosphate + p-Nitrophenol
  - H2O + 4-Nitrophenyl phosphate => Phosphate + p-Nitrophenol
  - 4-Nitrophenyl phosphate + H2O => Phosphate + p-Nitrophenol; rate law Michaelis-Menten; recombinant; pH 6, 30 °C; Km(4-Nitrophenyl phosphate) 0.00323 ± 0.00024 M, kcat 285 ± 8 s^-1, kcat/Km(4-Nitrophenyl phosphate) 8.82e+04 ± 6900 M^-1 s^-1, concentration(4-Nitrophenyl phosphate) 0 to 0.01615 M
  - 4-Nitrophenyl phosphate + H2O => p-Nitrophenol + Phosphate
  - 4-Nitrophenyl phosphate + H2O => Phosphate + p-Nitrophenol; rate law Michaelis-Menten; recombinant; pH 7, 30 °C; kcat/Km(4-Nitrophenyl phosphate) 2.13e+04 ± 1100 M^-1 s^-1, kcat 46.6 ± 0.6 s^-1, concentration(4-Nitrophenyl phosphate) 0 to 0.01095 M, Km(4-Nitrophenyl phosphate) 0.00219 ± 0.00011 M
  - H2O + 4-Nitrophenyl phosphate => Phosphate + p-Nitrophenol; rate law Michaelis-Menten; recombinant; pH 6, 30 °C; Km(4-Nitrophenyl phosphate) 0.00226 ± 0.0001 M, concentration(Glycol) 1 M, concentration(4-Nitrophenyl phosphate) 0 to 0.0113 M, kcat 283 ± 6 s^-1
  - H2O + 4-Nitrophenyl phosphate => p-Nitrophenol + Phosphate; rate law Michaelis-Menten; recombinant; pH 6, 30 °C; concentration(Glycol) 1 M, kcat 277 ± 6 s^-1, Km(4-Nitrophenyl phosphate) 0.0024 ± 0.00012 M, concentration(4-Nitrophenyl phosphate) 0 to 0.012 M
  - H2O + 4-Nitrophenyl phosphate => Phosphate + p-Nitrophenol; rate law Michaelis-Menten; recombinant; pH 6, 30 °C; concentration(4-Nitrophenyl phosphate) 0 to 0.018 M, kcat 278 ± 9 s^-1, Km(4-Nitrophenyl phosphate) 0.00358 ± 0.00027 M
  - 4-Nitrophenyl phosphate + H2O => p-Nitrophenol + Phosphate; rate law Michaelis-Menten; recombinant; pH 5, 30 °C; kcat/Km(4-Nitrophenyl phosphate) 3.26e+05 ± 3.5e+04 M^-1 s^-1, kcat 816 ± 29 s^-1, concentration(4-Nitrophenyl phosphate) 0 to 0.001 M, Km(4-Nitrophenyl phosphate) 0.0025 ± 0.00026 M
  - H2O + 4-Nitrophenyl phosphate => p-Nitrophenol + Phosphate; inhibited by Arsenate
  - H2O + 4-Nitrophenyl phosphate => Phosphate + p-Nitrophenol; inhibited by Arsenate
  - 4-Nitrophenyl phosphate + H2O => Phosphate + p-Nitrophenol; inhibited by Arsenate
  - 4-Nitrophenyl phosphate + H2O => p-Nitrophenol + Phosphate; inhibited by Arsenate
  - 4-Nitrophenyl phosphate + H2O => Phosphate + p-Nitrophenol; inhibited by Arsenate; rate law Competitive inhibition; recombinant; pH 6, 30 °C; Ki(Arsenate) 0.00145 ± 0.00011 M
  - 4-Nitrophenyl phosphate + H2O => Phosphate + p-Nitrophenol; inhibited by Arsenate; rate law Competitive inhibition; recombinant; pH 7, 30 °C; Ki(Arsenate) 0.00123 ± 8e-05 M
  - 4-Nitrophenyl phosphate + H2O => Phosphate + p-Nitrophenol; inhibited by Arsenate; rate law Competitive inhibition; recombinant; pH 8, 30 °C; Ki(Arsenate) 0.00172 ± 0.00054 M

Reaction: H2O + 4-Nitrophenyl phosphate <-> Phosphate + p-Nitrophenol (SABIO-RK)